2-keto-myo-inositol isomerase
EC 5.3.99.11
Class: Isomerases > Intramolecular oxidoreductases > Other intramolecular oxidoreductases
Systematic name: 2,4,6/3,5-pentahydroxycyclohexanone 2-isomerase
Also called: IolI; inosose isomerase; 2KMI isomerase.

Reaction
* 2,4,6/3,5-pentahydroxycyclohexanone = 2D-2,3,5/4,6-pentahydroxycyclohexanone

Reactions in KEGG
* 1-Keto-D-chiro-inositol <=> 2,4,6/3,5-Pentahydroxycyclohexanone (R09952)

Substrates
* 2,4,6/3,5-pentahydroxycyclohexanone

Products
* 2D-2,3,5/4,6-pentahydroxycyclohexanone

Pathways
* Inositol phosphate metabolism (map00562)
* Metabolic pathways (map01100)
* Microbial metabolism in diverse environments (map01120)

Comment
* Requires a divalent metal ion for activity. Mn2+, Fe2+ and Co2+ can be used. The enzyme, found in the bacterium Bacillus subtilis, is part of the myo-inositol/D-chiro-inositol degradation pathway leading to acetyl-CoA.

Orthologs
* 2-keto-myo-inositol isomerase (iolI, K06606)

History
* EC 5.3.99.11 created 2014

References
* Zhang RG et al. Crystal structure of Bacillus subtilis ioli shows endonuclase IV fold with altered Zn binding. Proteins 48:423-6 (2002) PMID:12112707
* Yoshida K et al. Genetic modification of Bacillus subtilis for production of D-chiro-inositol, an investigational drug candidate for treatment of type 2 diabetes and polycystic ovary syndrome. Appl Environ Microbiol 72:1310-5 (2006) PMID:16461681
